Malonyl-CoA biosynthesis in Gossypium hirsutum (Upland cotton) (Gossypium mexicanum)

Class: Lipid metabolism

Sub-pathway: malonyl-CoA from acetyl-CoA
Step 1 of 1: Acetyl-coenzyme A carboxylase carboxyl transferase subunit beta, chloroplastic, gene accD, UniProt Q2L915, EC 2.1.3.15
  N(6)-carboxybiotinyl-L-lysyl-[protein] + acetyl-CoA = N(6)-biotinyl-L-lysyl-[protein] + malonyl-CoA [RHEA:54728]
  Cofactors: Zn(2+)
  Location: Plastid, chloroplast stroma
  Evidence for the pathway: by sequence model
